SDSL (Homo sapiens): relations recorded in HumanCyc
Pathway Commons derived these pairs by rule from the database's reactions. Any PMIDs belong to those reactions, and may not test the pair.

SDSL catalyses a step that follows the step catalysed by CBS [PMID 18342636, 19531479]; PSPH [PMID 9188776, 12213811, 18342636]; PTDSS2 [PMID 18342636, 19014349]; SHMT1 [PMID 8505317, 18342636]; SHMT2 [PMID 8999870, 18342636]; SLC1A4 [PMID 18342636]; SLC38A5 [PMID 18342636]; SLC6A18 [PMID 18342636, 19478081]; VPS29 [PMID 16737443, 18342636].
SDSL catalyses a step that precedes the step catalysed by CPS1 [PMID 6249820, 7248316, 18342636]; GLUL [PMID 8551033, 9359847, 18342636]; GMPR [PMID 18342636]; GMPR2 [PMID 18342636]; GNPDA1 [PMID 18342636]; GNPDA2 [PMID 18342636]; GOT1 [PMID 18342636, 27827456].